Pip5k1c, phosphatidylinositol-4-phosphate 5-kinase, type I, gamma (Rattus norvegicus)
============================================================

Lipid-related gene in the LIPID MAPS Proteome Database (LMP013379). Gene ID 314641. UniProt Q5I6B8.

Alternate names: phosphatidylinositol 4-phosphate 5-kinase type-1 gamma; PIP5KIgamma; PIP5K1-gamma; ptdInsPKIgamma; ptdIns(4)P-5-kinase gamma; ptdIns(4)P-5-kinase 1 gamma; phosphatidylinositol 4-phosphate 5-kinase type I gamma; phosphatidylinositol-4-phosphate 5-kinase type-1 gamma; phosphatidylinositol-4-phosphate 5-kinase, type 1 gamma;
Map Location: 7q11
EC Number: 2.7.1.68
Catalytic Activity: ATP + 1-phosphatidyl-1D-myo-inositol 4- phosphate = ADP + 1-phosphatidyl-1D-myo-inositol 4,5-bisphosphate.
Enzyme Regulation: Activated by interaction with ARF6.
Function: Catalyzes the phosphorylation of phosphatidylinositol 4- phosphate (PtdIns4P) to form phosphatidylinositol 4,5-bisphosphate (PtdIns(4,5)P2). PtdIns(4,5)P2 is involved in a variety of cellular processes and is the substrate to form phosphatidylinositol 3,4,5-trisphosphate (PtdIns(3,4,5)P3), another second messenger. The majority of PtdIns(4,5)P2 is thought to occur via type I phosphatidylinositol 4-phosphate 5-kinases given the abundance of PtdIns4P. Participates in a variety of cellular processes such as vesicle mediated transport, cell adhesion, cell polarization and cell migration. Together with PIP5K1A is required for phagocytosis, but they regulate different types of actin remodeling at sequential steps. Promotes particle attachment by generating the pool of PtdIns(4,5)P2 that induces controlled actin depolymerization to facilitate Fc-gamma-R clustering. Mediates RAC1-dependent reorganization of actin filaments. Required for synaptic vesicle transport. Controls the plasma membrane pool of PtdIns(4,5)P2 implicated in synaptic vesicle endocytosis and exocytosis. Plays a role in endocytosis mediated by clathrin and AP-2 (adaptor protein complex 2). Required for clathrin-coated pits assembly at the synapse. Participates in cell junction assembly. Modulates adherens junctions formation by facilitating CDH1 trafficking. Required for focal adhesion dynamics. Modulates the targeting of talins (TLN1 and TLN2) to the plasma membrane and their efficient assembly into focal adhesions. Regulates the interaction between talins (TLN1 and TLN2) and beta-integrins. Required for uropodium formation and retraction of the cell rear during directed migration. Has a role in growth factor- stimulated directional cell migration and adhesion. Required for talin assembly into nascent adhesions forming at the leading edge toward the direction of the growth factor. Negative regulator of T-cell activation and adhesion. Negatively regulates integrin alpha-L/beta-2 (LFA-1) polarization and adhesion induced by T-cell receptor. Together with PIP5K1A have a role during embryogenesis and together with PIP5K1B may have a role immediately after birth (By similarity)
Ptm: Acetylation at Lys-265 and Lys-268 seems to decrease lipid kinase activity. Deacetylation of these sites by SIRT1 positively regulates the exocytosis of TSH-containing granules from pituitary cells (By similarity)
Ptm: Phosphorylation on Ser-672 negatively regulates binding to TLN2 and is strongly stimulated in mitosis. Phosphorylation on Tyr-671 is necessary for targeting to focal adhesions. Phosphorylation on Ser-672 and Tyr-671 are mutually exclusive. Phosphorylated by SYK and CSK. Tyrosine phosphorylation is enhanced by PTK2 signaling. Phosphorylated at Tyr-635 upon EGF stimulation. Some studies suggest that phosphorylation on Tyr-671 enhances binding to tailins (TLN1 and TLN2) (By similarity); others that phosphorylation at Tyr-671 does not directly enhance binding to tailins (TLN1 and TLN2) but may act indirectly by inhibiting phosphorylation at Ser-672
Similarity: Contains 1 PIPK domain. {ECO:0000255 PROSITE- ProRule:PRU00781}.
Subcellular Location: Cell membrane ; Peripheral membrane protein ; Cytoplasmic side . Endomembrane system . Cytoplasm . Cell junction, focal adhesion . Cell junction, adherens junction . Cell projection, ruffle membrane . Cell projection, phagocytic cup . Cell projection, uropodium .
Subunit: Interacts with TLN1 (By similarity). Interacts with TLN2; interaction stimulates lipid kinase activity (By similarity). May compete with beta-integrins for the same binding site on TLN1 and TLN2 (By similarity). Interacts with ARF6. Interacts with AP2B1 (By similarity). Interacts with AP2M1; phosphorylation of PIP5K1C by CSK disrupts the interaction; clathrin competes with PIP5K1C (By similarity). Interacts with CDH1 (By similarity). Interacts with CSK (By similarity). Interacts with PLCG1; interaction is abolished upon EGF stimulation (By similarity)
KEGG pathways: Endocytosis; Fc gamma R-mediated phagocytosis; Inositol phosphate metabolism; Inositol phosphate metabolism, PI=> PIP2 => Ins(1,4,5)P3 => Ins(1,3,4,5)P4; Metabolic pathways; Phosphatidylinositol signaling system; Regulation of actin cytoskeleton
Reactome pathways: Axon guidance; Developmental Biology; Metabolism; Metabolism of lipids and lipoproteins; Phospholipid metabolism; PI Metabolism; SEMA3A-Plexin repulsion signaling by inhibiting Integrin adhesion; Semaphorin interactions; Synthesis of PIPs at the plasma membrane
GO function: 1-phosphatidylinositol-4-phosphate 5-kinase activity (IEA); ATP binding (IEA)
GO process: cell adhesion (IEA); chemotaxis (IEA); exocytosis (IEA); phagocytosis (IEA)
GO component: cell junction (IEA); cell projection (IEA); cytoplasm (IEA); plasma membrane (IEA)
Domains: Phosphatidylinositol-4-phosphate 5-kinase; Phosphatidylinositol-4-phosphate 5-kinase, C-terminal; Phosphatidylinositol-4-phosphate 5-kinase, N-terminal domain; Phosphatidylinositol-4-phosphate 5-kinase, core; Phosphatidylinositol-4-phosphate 5-kinase, core, subgroup